9-((2-phosphonylmethoxy)ethyl)guanine
Homo sapiens, Comparative Toxicogenomics Database, MeSH C063380

Interactions in context:
- 9-((2-phosphonylmethoxy)ethyl)guanine analog inhibits the reaction [SLC22A6 protein results in increased uptake of p-Aminohippuric Acid] (PMID 23856525)
- Probenecid inhibits the reaction [SLC22A6 protein results in increased susceptibility to 9-((2-phosphonylmethoxy)ethyl)guanine] (PMID 23856525)
- Quercetin inhibits the reaction [SLC22A6 protein results in increased susceptibility to 9-((2-phosphonylmethoxy)ethyl)guanine analog] (PMID 23856525)
- SLC22A6 protein results in increased susceptibility to 9-((2-phosphonylmethoxy)ethyl)guanine (PMID 23856525)
- SLC22A6 protein results in increased susceptibility to 9-((2-phosphonylmethoxy)ethyl)guanine analog (PMID 23856525)
